New benzaldehyde from the coral-derived fungus Aspergillus terreus C23-3 and its anti-inflammatory effects via suppression of MAPK signaling pathway in RAW264.7 cells
A new benzaldehyde from the coral-derived fungus Aspergillus terreus C23-3 and its anti-inflammatory effects via suppression of MAPK signaling pathway in RAW264.7 cells. Minqi CHEN, et al. J Zhejiang Univ Sci B. 2022 Mar 15;23(3):230-240. PMC8913922, F7

Benzaldehyde and its derivatives and a schematic diagram, which illustrates the feasible signaling mechanisms of benzaldehydes 1 and 2 to reduce the LPS-induced inflammation in cells. Benzaldehydes 1 and 2 could inhibit the release of NO and ROS, and block the protein expression of IL-6, iNOS and COX-2 and phosphorylation levels of ERK, JNK and p38. LPS: lipopolysaccharide; ROS: reactive oxygen species; JNK: c-Jun N-terminal kinase; ERK: extracellular signal-related kinase; NF-‍κB: nuclear factor-κB; iNOS: inducible nitric oxide synthase; COX-2: cyclooxygenase-2; NO: nitric oxide; IL-6: interleukin-6.

Automatic matches of the figure's words to Homo sapiens gene names (unchecked): AIMP2, CRK, MAPK14, MAPK1, GRAP2, AHSA1, POLDIP2, MAPK11, MAPK12, MAPK13, NFKB1, RELA, SYT1, GORASP1, WNK1, MAPK8, MAPK9, MAPK10, EPHB2, MAPK3, IRF6, NOS2, ISYNA1, IL6, PTGS2
